# ATP4A (ATPase H+/K+ transporting subunit alpha)

Organism: Homo sapiens
Source: PhosphoSitePlus regulatory sites

Modified sites with a known effect (2):
- Y7 phosphorylation: _MGKAENyELYSVEL | domain H-K_ATPase_N | function: protein conformation | note: Structure indicates tyrosine sequential phosphorylation at Y10 and subsequent Y7 which may induce activation of ATP4A. | PMID 12480547
- Y10 phosphorylation: KAENYELySVELGPG | domain H-K_ATPase_N | function: protein conformation | note: Structure indicates tyrosine sequential phosphorylation at Y10 and subsequent Y7 which may induce activation of ATP4A. | PMID 12480547

Protein type: EC 3.6.3.10; Energy Metabolism - oxidative phosphorylation; Hydrolase; Membrane protein, integral; Membrane protein, multi-pass; Transporter; Transporter, ion channel
UniProt: P20648
